A lipid-related gene of Arabidopsis thaliana (LIPID MAPS Proteome Database).

Together, these records describe AT5G56160, sec14p-like phosphatidylinositol transfer-like protein (Arabidopsis thaliana).